LexA regulon
Vibrio salmonicida LFI1238, RegPrecise 3

Biological process: SOS response
Effector: DNA damage
Regulator family: LexA
Regulator locus tag: VSAL_I2893
Regulog: LexA - Vibrionales
Regulator type: Transcription factor
Regulation mode: repressor
Size: 17 genes in 14 operons
Method: comparative genomics reconstruction; positions are relative to the first gene's start codon

Regulated operons:
- topB. Site: AACTGTCTATTCGTACAGGT at -57 (score 4.9). Genes: topB (VSAL_I2155): DNA topoisomerase III (EC 5.99.1.2).
- rmuC. Site: AACTGGACATTTATCCAGTA at -62 (score 5.7). Genes: rmuC (VSAL_I2995): DNA recombination protein RmuC.
- recA. Site: CACTGTATGAATAGACAGTA at -69 (score 5.7). Genes: recA (VSAL_I0634): Recombinase A.
- recN. Sites: TACTGTATAAAGAAACAGTA at -47 (score 6); TACTGTTTCTTTATACAGTA at -25 (score 5.5). Genes: recN (VSAL_I2475): DNA repair protein RecN.
- mutH. Site: CACTGTATATAGATCCAGAA at -137 (score 5.4). Genes: mutH (VSAL_I0568): DNA mismatch repair endonuclease MutH.
- VC1191. Site: TACTGTATAAATACACACTG at -21 (score 5.4). Genes: VC1191 (VSAL_I1693): Superfamily II DNA and RNA helicase.
- xerD-dsbC-recJ. Site: TACTGTAATTCTAACCAGTA at -45 (score 5.2). Genes: xerD (VSAL_I0562): Site-specific recombinase XerD; dsbC (VSAL_I0563): Thiol:disulfide interchange protein; recJ (VSAL_I0564): Single-stranded-DNA-specific exonuclease RecJ (EC 3.1.-.-).
- dinB. Site: AACTGTGTATTTATACAGTT at -68 (score 5.8). Genes: dinB (VSAL_I0957): DNA polymerase IV (EC 2.7.7.7).
- dinB. Site: GACTGTATATTTAAACAGTT at -132 (score 5.8). Genes: dinB (VSAL_I0965): DNA polymerase IV (EC 2.7.7.7).
- lexA. Sites: AGCTGTATATACTCACAGTT at -45 (score 5.3); CACTGTATAAACAGACAGGT at -25 (score 5.5). Genes: lexA (VSAL_I2893): SOS-response repressor and protease LexA (EC 3.4.21.88).
- ruvA-ruvB. Site: TACTGGATATCTATCCAGTT at -66 (score 5.8). Genes: ruvA (VSAL_I1888): Holliday junction DNA helicase RuvA; ruvB (VSAL_I1889): Holliday junction DNA helicase RuvB.
- uvrA. Site: TACTGTTTTTTTATCCAGTA at -88 (score 5.7). Genes: uvrA (VSAL_I0447): Excinuclease ABC subunit A.
- uvrD. Site: ACATGTATAAATAACCAGTG at -27 (score 5.2). Genes: uvrD (VSAL_I0222): ATP-dependent DNA helicase II.
- yebG. Site: TACTGTATAAAACACCAGTT at -41 (score 5.5). Genes: yebG (VSAL_I0676): SOS regulon DNA damage-inducible protein.
